A compound

Properties:
* Formula: C17H33NO4
* Exact mass: 315.2410
* Mol weight: 315.45

Classification:
* Lipids > FA  Fatty acyls > FA07 Fatty esters > FA0707 Fatty acyl carnitines

This compound is O-Decanoyl-L-carnitine.
KEGG compound C03299

Cross-references:
* PubChem: 6155
* ChEBI: 28717
* LIPIDMAPS: LMFA07070006
* NIKKAJI: J576.143C
